Pathway figure: Signaling pathway of the extrinsic factors, glial cell line-derived neurotrophic factor (GDNF) and fibroblast growth factor 2 (FGF2)
Paper: Extrinsic and intrinsic factors controlling spermatogonial stem cell self-renewal and differentiation. Xing-Xing Mei, et al. Asian J Androl. 2015 May-Jun;17(3):347-354. PMC4430931, Figure 1
Text mining of the figure suggests these Homo sapiens genes: GDNF, FGF2, GFRA1, RET, ID4, NANOS2, ETV5, LHX1, BCL6B, FOXO1

Caption: Signaling pathway of the extrinsic factors, glial cell line-derived neurotrophic factor (GDNF) and fibroblast growth factor 2 (FGF2). GDNF is the main extrinsic factor for maintaining undifferentiated spermatogonia. FGF2 signaling interacts with GDNF and is more likely to enhance proliferation rate.
